Reaction: nicotinate beta-D-ribonucleotide + 5,6-dimethylbenzimidazole = alpha-ribazole 5'-phosphate + NAC
Not balanced or not checked.
Compounds:
- nicotinate beta-D-ribonucleotide (MNXM1108016; chebi:57502), C11H12NO9P, charge -2, SMILES O=C([O-])C1=CC=C[N+]([C@@H]2O[C@H](COP(=O)([O-])[O-])[C@@H](O)[C@H]2O)=C1
- 5,6-dimethylbenzimidazole (MNXM1531; chebi:15890), C9H10N2, charge 0, SMILES CC1=C(C)C=C2NC=NC2=C1
- alpha-ribazole 5'-phosphate (MNXM1224; chebi:57918), C14H17N2O7P, charge -2, SMILES CC1=C(C)C=C2C(=C1)N=CN2[C@H]1O[C@H](COP(=O)([O-])[O-])[C@@H](O)[C@H]1O
- NAC (MNXM8931; chebi:7421), C17H18N2O2, charge 0, SMILES CC(=O)NC1=CC=C(C(=O)NC2=C(C)C=CC=C2C)C=C1

The same reaction in each source database:
- ModelSEED: Nicotinate ribonucleotide + Dimethylbenzimidazole = H+ + alpha-Ribazole 5'-phosphate + NAC

Names: nicotinate-nucleotide-dimethylbenzimidazole phosphoribosyltransferase; NNDMBRT

Source identifiers: ModelSEED rxn13861
MetaNetX MNXR137774
